MNXR134012: reaction in the MetaNetX namespace

Reaction: succinyl-CoA (MNXM1104774) + D-proline (MNXM162989) = N-Succinyl-D-proline (MNXM168598) + CoA (MNXM727276)
Not balanced or not checked.
Compounds:
- succinyl-CoA (MNXM1104774; chebi:57292), C25H35N7O19P3S, charge -5, SMILES CC(C)(COP(=O)([O-])OP(=O)([O-])OC[C@H]1O[C@@H](N2C=NC3=C2N=CN=C3N)[C@H](O)[C@@H]1OP(=O)([O-])[O-])[C@@H](O)C(=O)NCCC(=O)NCCSC(=O)CCC(=O)[O-]
- D-proline (MNXM162989; chebi:57726), C5H9NO2, charge 0, SMILES O=C([O-])[C@H]1CCC[NH2+]1
- N-Succinyl-D-proline (MNXM168598; sabiorkM:24559)
- CoA (MNXM727276; chebi:57287), C21H32N7O16P3S, charge -4, SMILES CC(C)(COP(=O)([O-])OP(=O)([O-])OC[C@H]1O[C@@H](N2C=NC3=C2N=CN=C3N)[C@H](O)[C@@H]1OP(=O)([O-])[O-])[C@@H](O)C(=O)NCCC(=O)NCCS
EC numbers: 2.3.1

The same reaction in each source database:
- SABIO-RK 9801: Succinyl-CoA + D-Proline = Coenzyme A + N-Succinyl-D-proline
